Reaction: a di-trans,poly-cis-dolichyl phosphate (MNXM1560871) + an alpha-D-Glc-(1->3)-alpha-D-Man-(1->2)-alpha-D-Man-(1->2)-alpha-D-Man-(1->3)-[alpha-D-Man-(1->2)-alpha-D-Man-(1->3)-[alpha-D-Man-(1->2)-alpha-D-Man-(1->6)]-alpha-D-Man-(1->6)]-beta-D-Man-(1->4)-beta-D-GlcNAc-(1->4)-alpha-D-GlcNAc-diphospho-di-trans,poly-cis-dolichol (MNXM1560891) = a di-trans,poly-cis-dolichyl beta-D-glucosyl phosphate (MNXM1560875) + an alpha-D-Man-(1->2)-alpha-D-Man-(1->2)-alpha-D-Man-(1->3)-[alpha-D-Man-(1->2)-alpha-D-Man-(1->3)-[alpha-D-Man-(1->2)-alpha-D-Man-(1->6)]-alpha-D-Man-(1->6)]-beta-D-Man-(1->4)-beta-D-GlcNAc-(1->4)-alpha-D-GlcNAc-diphospho-di-trans,poly-cis-dolichol (MNXM1560890)
Not balanced or not checked.
Compounds:
- a di-trans,poly-cis-dolichyl phosphate (MNXM1560871; rheaP:19498)
- an alpha-D-Glc-(1->3)-alpha-D-Man-(1->2)-alpha-D-Man-(1->2)-alpha-D-Man-(1->3)-[alpha-D-Man-(1->2)-alpha-D-Man-(1->3)-[alpha-D-Man-(1->2)-alpha-D-Man-(1->6)]-alpha-D-Man-(1->6)]-beta-D-Man-(1->4)-beta-D-GlcNAc-(1->4)-alpha-D-GlcNAc-diphospho-di-trans,poly-cis-dolichol (MNXM1560891; rheaP:19521)
- a di-trans,poly-cis-dolichyl beta-D-glucosyl phosphate (MNXM1560875; rheaP:19502)
- an alpha-D-Man-(1->2)-alpha-D-Man-(1->2)-alpha-D-Man-(1->3)-[alpha-D-Man-(1->2)-alpha-D-Man-(1->3)-[alpha-D-Man-(1->2)-alpha-D-Man-(1->6)]-alpha-D-Man-(1->6)]-beta-D-Man-(1->4)-beta-D-GlcNAc-(1->4)-alpha-D-GlcNAc-diphospho-di-trans,poly-cis-dolichol (MNXM1560890; rheaP:19520)

The same reaction in each source database:
- Rhea: an alpha-D-Man-(1->2)-alpha-D-Man-(1->2)-alpha-D-Man-(1->3)-[alpha-D-Man-(1->2)-alpha-D-Man-(1->3)-[alpha-D-Man-(1->2)-alpha-D-Man-(1->6)]-alpha-D-Man-(1->6)]-beta-D-Man-(1->4)-beta-D-GlcNAc-(1->4)-alpha-D-GlcNAc-diphospho-di-trans,poly-cis-dolichol + a di-trans,poly-cis-dolichyl beta-D-glucosyl phosphate = an alpha-D-Glc-(1->3)-alpha-D-Man-(1->2)-alpha-D-Man-(1->2)-alpha-D-Man-(1->3)-[alpha-D-Man-(1->2)-alpha-D-Man-(1->3)-[alpha-D-Man-(1->2)-alpha-D-Man-(1->6)]-alpha-D-Man-(1->6)]-beta-D-Man-(1->4)-beta-D-GlcNAc-(1->4)-alpha-D-GlcNAc-diphospho-di-trans,poly-cis-dolichol + a di-trans,poly-cis-dolichyl phosphate + H(+)

Names: dolichyl-P-Glc:Man9GlcNAc2-PP-dolichol alpha-1,3-glucosyltransferase
EC numbers: 2.4.1.267 (dolichyl-P-Glc:Man9GlcNAc2-PP-dolichol alpha-1,3-glucosyltransferase)
Source identifiers: Rhea 30635
MetaNetX MNXR166672
